dTDP-3-amino-2,3,6-trideoxy-4-keto-D-glucose:2-oxoglutarate aminotransferase
KEGG reaction R06631

Equation:
dTDP-3,4-dioxo-2,6-dideoxy-D-glucose + L-Glutamate <=> dTDP-3-amino-2,3,6-trideoxy-4-keto-D-glucose + 2-Oxoglutarate

Compounds:
* L-Glutamate (C00025, C5H9NO4)
* 2-Oxoglutarate (C00026, C5H6O5)
* dTDP-3,4-dioxo-2,6-dideoxy-D-glucose (C06620, C16H22N2O14P2)
* dTDP-3-amino-2,3,6-trideoxy-4-keto-D-glucose (C12318, C16H25N3O13P2)

Substrate-product pairs:
* L-Glutamate / 2-Oxoglutarate (RC00006)
* dTDP-3,4-dioxo-2,6-dideoxy-D-glucose / dTDP-3-amino-2,3,6-trideoxy-4-keto-D-glucose (RC03347)

Pathways:
* Polyketide sugar unit biosynthesis (map00523)
* Biosynthesis of vancomycin group antibiotics (map01055)
* Metabolic pathways (map01100)
* Biosynthesis of secondary metabolites (map01110)
* Biosynthesis of nucleotide sugars (map01250)

Modules:
* dTDP-L-megosamine biosynthesis (M00800)

Enzymes:
* (EC 2.6.1.-)

Orthologs:
* dTDP-3-amino-2,3,6-trideoxy-4-keto-D-glucose/dTDP-3-amino-3,4,6-trideoxy-alpha-D-glucose/dTDP-2,6-dideoxy-D-kanosamine transaminase (evaB, megDII, K16436)
